MYCBP (c-myc binding protein)
Signalling relations curated in SPIKE. Organism: Homo sapiens.

- Upstream: MIR22 inhibits (-) MYCBP by mrna stability [Xiong 2010, PMID 20562918]
- Downstream: MYCBP activates (+) MYC by physical interaction [Xiong 2010, PMID 20562918]
- Interacts with: MYCBPAP (IP) [PMID 16189514]; GDF9 (IP) [PMID 16169070]; PTN (IP) [PMID 16169070, 16713569]; TMBIM4 (Y2H) [PMID 17145710]; DEPP1 (Y2H) [PMID 17145710]; CFL1 (IP) [PMID 16169070, 16713569]; SESTD1 (Y2H) [PMID 16169070]; CPNE4 (IP) [PMID 16189514]; DISP3 (Y2H) [PMID 16169070, 17145710]; CD40 (Y2H) [PMID 17145710]; VHL (Y2H) [PMID 17145710]; COPS6 (IP) [PMID 16169070]; SSRP1 (IP) [PMID 16169070]; CPNE1 (IP) [PMID 16189514]